Pathway figure: Functional mechanisms of COL2A1 on the BMP-SMAD1 pathway
Paper: Collagen type II suppresses articular chondrocyte hypertrophy and osteoarthritis progression by promoting integrin β1−SMAD1 interaction. Chengjie Lian, et al. Bone Res. 2019;7:8. PMC6403405, Fig. 8
Candidate Homo sapiens genes, from OCR of the figure and alias matching: ITGB1, ITGAX, BMPR2, SMAD1, SMAD4

Caption: Functional mechanisms of COL2A1 on the BMP-SMAD1 pathway. The canonical BMP-SMAD1 pathway is initiated with the oligomerization of BMPR1 and BMPR2 induced by BMPs. BMPR2 phosphorylates BMPR1, and BMPR1, in turn, phosphorylates the C-terminus of SMAD1 (Ser463/465). C-terminal phosphorylated SMAD1 proteins partner with SMAD4 and translocate into the nucleus to initiate target gene transcription. ITGB1 is the major receptor for COL2A1, and upon its interaction with COL2A1, ITGB1 competes with BMPR1 for binding to SMAD1, thus inhibiting SMAD1S463/465 phosphorylation and nuclear import. COL2A1 can also regulate SMAD1 activity via ITGB1-induced ERK1/2 phosphorylation. Activated ERK1/2 phosphorylates the linker region (Ser206) of both unphosphorylated and C-terminal phosphorylated SMAD1. The linker region-phosphorylated SMAD1 is resistant to phosphorylation by BMPR1 at the C-terminal, while the interaction between the C-terminal-phosphorylated SMAD1 and SMAD4 can also be interrupted by a second phosphorylation of the linker region of SMAD1. As a result, SMAD1 activation can be repressed via various signaling pathways specifically in response to COL2A1. BMP, bone morphogenetic protein
